# hsa-miR-6776-5p

Organism: Mus musculus
Source: miRTarBase
Content: experimentally tested microRNA to target interactions; genes are those of the organism named

Weak evidence from HITS-CLIP聽, PMID 24038734 (2):
- Tmem127 (transmembrane protein 127)
- Vma22 (vacuolar ATPase assembly factor VMA22)
